TSHZ3: innate immunity interactions
Curated in InnateDB. Organism: Homo sapiens.

- TRIM23 interacts with TSHZ3 (physical association). two hybrid, PMID 25416956